Pathway figure: Prolyl-Hydroxylase Inhibitor, Ethyl-3,4-Dihydroxybenzoate, Induces Cell Autophagy and Apoptosis in Esophageal Squamous Cell Carcinoma Cells via Up-Regulation of BNIP3 and N-myc Downstream-Regulated Gene-1
Paper: A Prolyl-Hydroxylase Inhibitor, Ethyl-3,4-Dihydroxybenzoate, Induces Cell Autophagy and Apoptosis in Esophageal Squamous Cell Carcinoma Cells via Up-Regulation of BNIP3 and N-myc Downstream-Regulated Gene-1. Bo Han, et al. PLoS One. 2014;9(9):e107204. PMC4169646, F7
Text mining of the figure suggests these Homo sapiens genes: BAX, BNIP3, NDRG1, BCL2
Text mining of the figure suggests these Mus musculus genes: Bax, Bnip3, Ndrg1, Bcl2

Caption: EDHB-induced apoptosis requires both BNIP3 and Beclin innate autophagy, NDRG1 associated apoptosis. The green and yellow ellipses represent up-regulated proteins, the blue ellipse represent down-regulation.
